3-oxo-delta4-cholyl-CoA (cpd22040) in ModelSEED biochemistry

formula C45H66N7O20P3S, charge -4, mass 1153.0; SMILES C[C@H](CCC(=O)SCCNC(=O)CCNC(=O)[C@H](O)C(C)(C)COP(=O)([O-])OP(=O)([O-])OC[C@H]1O[C@@H](n2cnc3c(N)ncnc32)[C@H](O)[C@@H]1OP(=O)([O-])[O-])[C@H]1CC[C@H]2[C@@H]3[C@H](O)CC4=CC(=O)CC[C@]4(C)[C@H]3C[C@H](O)[C@]12C; InChIKey KJGXHAKCKWIECY-FMNMLSRDSA-J

Synonyms: 3-dehydro-delta4-choloyl-CoA; 3-oxo-delta4-choloyl-CoA; 7alpha,12alpha-dihydroxy-3-oxo-4-cholenoic acid; 7alpha,12alpha-dihydroxy-3-oxochol-4-en-24-oyl-CoA

MetaCyc 3-OXO-DELTA4-CHOLYL-COA

Formed in:
- NAD + 3-oxo-choloyl-CoA <=> NADH + H+ + 3-oxo-delta4-cholyl-CoA (rxn19220, EC 1.3.1.115)
Consumed in:
- 3-oxo-delta4-cholyl-CoA => H2O + 3-oxo-delta4,6-cholyl-CoA (rxn19214, EC 4.2.1.106)
- Cholate + 3-oxo-delta4-cholyl-CoA <=> Choloyl-CoA + 7alpha,12alpha-Dihydroxy-3-oxochol-4-enoate (rxn59927)